acp5b (ZFIN:ZDB-GENE-040718-151)
Organism: Danio rerio
Type: Gene Ontology causal activity model

Annotated activities:
- acp5b acts causally upstream of or within response to mechanical stimulus [direct assay: PMID 23632157]
Other statements:
- acp5b has no recorded location [no data found: GO_REF:0000015]